MOLECULAR CONSTITUTION OF BREAST BUT NOT OTHER REPRODUCTIVE TISSUES IS RICH IN GROWTH PROMOTING MOLECULES
MOLECULAR CONSTITUTION OF BREAST BUT NOT OTHER REPRODUCTIVE TISSUES IS RICH IN GROWTH PROMOTING MOLECULES. Indira Poola, et al. FEBS Lett. ;583(18):3069-3075. PMC2752361, F3

The differentially expressed gene list (53 entities) () was imported into the Pathway Studio program. Using the Pathways/Groups enriched analysis method, the above Cancer Pathways involving 33 entities was on the top of the list with p-value of 2.41 × 10−31 are shown.

Automatic matches of the figure's words to Homo sapiens gene names (unchecked): TUSC3, WT1, FGF9, NCOA4, GHR, AKAP13, IGF1, VAV3, CFLAR, CRK, FOSB, JUN, CASP1
